A mathematical model
Converted automatically from a diagram. The converter did not recognize some arrows, so a reaction below may stand for an inhibition or another kind of link.

Compartments: comp_0 (size 1); default (size 1)

Species
- 16-carboxy-LTB4 [comp_0]: symbol species_0; initial 0. According to Fig.8 from PMID:21526749, might also be called 16-COOH-tetranor-LTB3
- 18-carboxy-LTE4 [default]: symbol species_1; initial 0; CHEBI:74017. aka 18-COOH-LTE4,PMID: 2174886. Structural depiction in PMID:2174886 is exact match with 18-carboxy-19,20-dinor-leukotriene E4 (CHEBI:74017)
- LTD4 [default]: symbol species_2; initial 0; CHEBI:28666
- DPEP2 [comp_0]: symbol species_3; initial 0; Ensembl ENSG00000167261. Full name: Dipeptidase 1 Found in RHEA reaction with uniprot
- 2,4-dienoyl-CoA reductase (mitochondrial) [default]: symbol species_4; initial 0; UniProt Q16698 DECR1. PMID: 2174886; localization info not provided
- GGT5 [comp_0]: symbol species_5; initial 0; Ensembl ENSG00000099998. GGT5 or GGTLA1 Founde by rhea reaction and than the uniprot search
- Cysteinylglycinase
deficiency  [comp_0]: symbol species_6; initial 0; OMIM:179780. No OMIM for the disease only for DPEP1 (OMIM: 179780). ICIMD nosology nr.: 2.1.09.01, code: IEM1508.
- ABCC1 [comp_0]: symbol species_7; initial 0; Ensembl ENSG00000103222. Found in reactome reaction: arachidonic acid metabolism
- 20-COOH-LTB4 [comp_0]: symbol species_8; initial 0; CHEBI:27562. CHEBI id lead to20-hydroxy-20-oxoleukotriene but according to Rhea is the same as 20-carboxy-LTB4 has both CHEBI: 27562 and 90722 who are very similair and only differ in charge. no charge mentioned in Blau therefero 27562 is chosen
- (C2)-COOH-LTB [comp_0]: symbol species_9; initial 0
- Deafness [default]: symbol species_10; initial 0; OMIM:618915. OMIM: 61895 cause by ABCC1
- 16-COOH-tetranor-LTE3 [default]: symbol species_11; initial 0; CHEBI:74014. Structure from PMID:17623009 is exact match with CHEBI:74014, aka 16-carboxy-17,18,19,20-tetranor-leukotriene E3
- 14-COOH-hexanor-LTE4 [default]: symbol species_12; initial 0; CHEBI:74019. Structure from PMID:17623009 is exact match with CHEBI:74019, aka 14-carboxy-15,16,17,18,19,20-hexanor-leukotriene E3
- LTC4 [default]: symbol species_13; initial 0; CHEBI:16978
- 16-carboxy-LTE4 [default]: symbol species_14; initial 0. Could potentially be CHEBI:74016
- leukotriene-E4 20-monooxygenase [comp_0]: symbol species_15; initial 0; EC 1.14.13.34. Found on Rhea in the cross-references section in MetaCyc that leukotriene-E4 20-monooxygenase is involved in this reaction https://biocyc.org/META/NEW-IMAGE?type=REACTION&object=LEUKOTRIENE-E4-20-MONOOXYGENASE-RXN BRENDA site: https://www.brenda-enzymes.org/enzyme.php?ecno=1.14.13.34#SYSTEMATIC%20NAME PMID: 2174886 N-acyetyl transferase
- DPEP1 [comp_0]: symbol species_16; initial 0; Ensembl ENSG00000015413. DPEP1: membrane-bound dipeptidase
- LTC4 synthase
deficiency [default]: symbol species_17; initial 0; OMIM:614037. OMIM: 614037 (different from the book chapter)
- 18-COOH-LTB4 [comp_0]: symbol species_18; initial 0; CHEBI:63980. Found in reactome reaction: arachidonic acid metabolism Full name: 18-hydroxy-18-oxo-dinorleukotriene B4
- 5-LO [comp_0]: symbol species_19; initial 0; Ensembl ENSG00000012779. 5-LO: 5-lipoxygenase Found as gene ALOX5
- LTC4S [comp_0]: symbol species_20; initial 0; Ensembl ENSG00000213316. LTC4S: LTC4 synthase
- LTC4 [comp_0]: symbol species_21; initial 0; CHEBI:16978
- Ischemic
Stroke [default]: symbol species_22; initial 0; OMIM:601367. OMIM: 601367 cause by 5-LOAP (ALOX5AP)
- LTA4H [comp_0]: symbol species_23; initial 0; Ensembl ENSG00000111144
- LTE4 [default]: symbol species_24; initial 0; CHEBI:15650. PMID: 2174886
- N-acetyl-LTE4 [default]: symbol species_25; initial 0; CHEBI:7210. PMID: 2174886
- Gamma-glutamyl cycle [comp_0]: symbol species_26; initial 0
- 2,4-dienoyl-CoA reductase (peroxisomal) [default]: symbol species_27; initial 0; UniProt Q9NUI1 DECR2. PMID: 2174886; localization info not provided
- LTA4 [comp_0]: symbol species_28; initial 0; CHEBI:15651
- (C2)-COOH-LTE [default]: symbol species_29; initial 0
- Eicosanoid metabolism via
cytochrome P450 monooxygenases pathway [default]: symbol species_30; initial 0
- PTGR1 [comp_0]: symbol species_31; initial 0; Ensembl ENSG00000106853. Found in reactome reaction: arachidonic acid metabolism
- GGT1 [comp_0]: symbol species_32; initial 0; Ensembl ENSG00000100031. GGT1: Gamma-glutamyl transpeptidase
- LTB4 [comp_0]: symbol species_33; initial 0; CHEBI:15647
- 5-HPETE [comp_0]: symbol species_34; initial 0; CHEBI:15632. 5-HPETE: 5-Hydroperoxyeicosatetraenoic acid
- 5-LOAP [comp_0]: symbol species_35; initial 0; Ensembl ENSG00000132965. 5-LOAP: 5-lipoxygenase-activating protein found as ALOX5AP
- CYP4F3 [comp_0]: symbol species_36; initial 0; Ensembl ENSG00000186529. CYP4F3 or LTB4H
- Glutathione [comp_0]: symbol species_37; initial 0; CHEBI:16856
- 20-carboxy-LTE4 [default]: symbol species_38; initial 0; CHEBI:134517. PMID: 2174886
- 20-hydroxy-LTE4 [default]: symbol species_39; initial 0; CHEBI:28700
- Arachidonate epoxygenase /
epoxide hydrolase [comp_0]: symbol species_40; initial 0
- 20-oxo-LTB4 [comp_0]: symbol species_41; initial 0; CHEBI:63979. looks firs like a conversion from hydroxy to oxo (RHEA:48668) and then from oxo to carboxy (RHEA:48672) found by RHE reactions described above
- 20-hydroxy-LTB4 [comp_0]: symbol species_42; initial 0; CHEBI:15646
- 12-Oxo-LTB4 [comp_0]: symbol species_43; initial 0; CHEBI:27814. Found in reactome reaction: arachidonic acid metabolism
- Arachidonic acid [comp_0]: symbol species_44; initial 0; CHEBI:15843
- Glutathionuria [comp_0]: symbol species_45; initial 0; OMIM:231950. Probably caused by GGT1, according to OMIM: 231950; the relationship between the phenotype and gene is provisional. Disorder is also know as Gamma-glutamyl transpeptidase deficiency. ICIMD Nosology nr.: 2.1.03.01; code: IEM0051

Reactions
1. idf9cfb434 (biochemical reaction): 16-carboxy-LTE4 [default] => (C2)-COOH-LTE [default]
2. idce0838b0 (catalysis): 5-LOAP [comp_0] => Ischemic
Stroke [default]
3. id8089b9e2 (biochemical reaction): LTD4 [default] => LTE4 [default]
   catalyst: DPEP2 [comp_0]
   rhea 48617, PMID 3563417, PMID 6293969, PMID 2768222
4. aac82 (catalysis): Cysteinylglycinase
deficiency  [comp_0] => Gamma-glutamyl cycle [comp_0]
5. ffc6b (catalysis): ABCC1 [comp_0] => Deafness [default]
6. id6023fd24 (biochemical reaction): LTE4 [default] => 20-carboxy-LTE4 [default]
   According to PMID: 2174886, LTE4 is converted to 20-COOH-LTE4 in one direction, omega-oxidation (no specific enzyme mentioned)
7. idd94568f0 (biochemical reaction): 20-hydroxy-LTB4 [comp_0] => 20-oxo-LTB4 [comp_0]
   catalyst: CYP4F3 [comp_0]
   rhea 48669, PMID 9675028
8. id36ada14e (biochemical reaction): LTB4 [comp_0] => 12-Oxo-LTB4 [comp_0]
   catalyst: PTGR1 [comp_0]
   rhea 50609, PMID 25619643
   Found in reactome reaction: arachidonic acid metabolism
9. ea3fd (catalysis): DPEP1 [comp_0] => Gamma-glutamyl cycle [comp_0]
10. id86e4fb4b (biochemical reaction): 20-carboxy-LTE4 [default] => 18-carboxy-LTE4 [default]
   According to PMID: 2174886, this is a beta-oxidation (no specific protein mentioned)
11. id44498e98 (biochemical reaction): 18-carboxy-LTE4 [default] => 16-carboxy-LTE4 [default]
12. f7394 (biochemical reaction): LTC4 [default] => LTD4 [default]
   catalyst: GGT5 [comp_0]
   rhea 31564, PMID 21447318
13. id56b375c3 (biochemical reaction): Arachidonic acid [comp_0] => Arachidonate epoxygenase /
epoxide hydrolase [comp_0]
14. id7a92d797 (biochemical reaction): 18-COOH-LTB4 [comp_0] => 16-carboxy-LTB4 [comp_0]
15. id7c813356 (biochemical reaction): LTD4 [default] => LTE4 [default] + Cysteinylglycinase
deficiency  [comp_0]
   catalyst: DPEP1 [comp_0]
   rhea 48616, PMID 3563417, PMID 6293969, PMID 2768222
   DPEP1 is in the undefined reaction direction in RHEA:48616, but not from left-to-right Reactome Id does say conversion to LTE4 ID:R-HSA-266012.3
16. idee6a6168 (biochemical reaction): 18-carboxy-LTE4 [default] => 16-COOH-tetranor-LTE3 [default]
   catalysts: 2,4-dienoyl-CoA reductase (mitochondrial) [default], 2,4-dienoyl-CoA reductase (peroxisomal) [default]
   PMID 17623009, PMID 2174886
   According to PMID:17623009 and PMID:2174886 , this conversion is creating a product called 16-COOH-LTE3 (aka 16-COOH-tetranor-LTE3)
17. id5c1c94fe (biochemical reaction): LTA4 [comp_0] + Glutathione [comp_0] => LTC4 [comp_0] + LTC4 synthase
deficiency [default]
   catalyst: LTC4S [comp_0]
   rhea 17619, PMID 27791009, PMID 9554994, PMID 7937884
18. ida8e141b0 (biochemical reaction): LTE4 [default] => N-acetyl-LTE4 [default]
   did not find Rhea. therefore the line is wide so i would not forget Lit. ref: 2174886 [PMID]
19. id7f92da22 (biochemical reaction): 20-oxo-LTB4 [comp_0] => 20-COOH-LTB4 [comp_0]
   catalyst: CYP4F3 [comp_0]
   rhea 48673, PMID 9675028
   looks firs like a conversion from hydroxy to oxo (RHEA:48668) and then from oxo to carboxy (RHEA:48672)
20. idabf0aac0 (biochemical reaction): LTC4 [comp_0] => LTC4 [default]
   catalyst: ABCC1 [comp_0]
   Reactome R-HSA-266070.1, PMID 2753893, PMID 10064732
   Transport activity of ABCC1
21. ida286922c (biochemical reaction): 16-COOH-tetranor-LTE3 [default] => 14-COOH-hexanor-LTE4 [default]
   PMID 17623009
   PMID:17623009, beta-oxidation
22. idac042fd8 (biochemical reaction): LTA4 [comp_0] => LTB4 [comp_0]
   catalyst: LTA4H [comp_0]
   rhea 22325, PMID 23504711, PMID 15078870, PMID 1897988, PMID 2995393
23. id313bef54 (biochemical reaction): 16-carboxy-LTB4 [comp_0] => (C2)-COOH-LTB [comp_0]
24. ida240b0bc (biochemical reaction): LTE4 [default] => 20-hydroxy-LTE4 [default]
   catalyst: leukotriene-E4 20-monooxygenase [comp_0]
   rhea 24121
   No human literature, only found in rats
25. id77021d70 (biochemical reaction): LTB4 [comp_0] => 20-hydroxy-LTB4 [comp_0]
   catalyst: CYP4F3 [comp_0]
   rhea 22177, PMID 15364545, PMID 8026587, PMID 9539102, PMID 9675028, PMID 10833273, PMID 17341693
26. id4efbe6ea (biochemical reaction): LTC4 [default] => LTD4 [default] + Glutathionuria [comp_0]
   catalyst: GGT1 [comp_0]
   rhea 31564, PMID 21447318
27. idfe71a0f9 (biochemical reaction): Arachidonic acid [comp_0] => Eicosanoid metabolism via
cytochrome P450 monooxygenases pathway [default]
28. idb54de619 (biochemical reaction): 5-HPETE [comp_0] => LTA4 [comp_0]
   catalyst: 5-LO [comp_0]
   rhea 17962, PMID 24282679, PMID 8631361, PMID 3006030, PMID 24893149
29. id612e54b6 (biochemical reaction): 20-COOH-LTB4 [comp_0] => 18-COOH-LTB4 [comp_0]
   Reactome R-HSA-2161790.2, PMID 12709426, PMID 9862787
   found in reactome pathway: arachidonic acid metabolism
30. idebe501f3 (biochemical reaction): 20-hydroxy-LTE4 [default] => 20-carboxy-LTE4 [default]
31. id985116a8 (biochemical reaction): Arachidonic acid [comp_0] => 5-HPETE [comp_0]
   catalysts: 5-LOAP [comp_0], 5-LO [comp_0]
   rhea 17486, PMID 24282679, PMID 31664810, PMID 8631361, PMID 3006030, PMID 8615788, PMID 24893149

This is WP5171 (SBML model, repository BiGCAT-UM/imd-pathway-curation).



This pathway shows an overview of leukotrienes biosynthesis and metabolism. Leukotrienes are a group of biologically active lipid mediators who are derived pre-dominantly from arachidonic acid via the 5-lipoxygenase pathways. This pathway follow two routes, one include cysteinyl leukotrienes (LTC4, LTD4 and LTE4), the second starting at LTB4.
This pathway is linked to five disorders, out of which three are caused by hereditary primary defects in one enzyme also know as Inherited Metabolic Disorders or IMDs/IEMs (disorders depicted in pink). The clinical presentation of LTC4 synthase deficiency includes muscular hypotonia, psychomotor retardation, microcephaly and failure to thrive. The other two defects, gamma-glutamyl transpeptidase deficiency (GGT1 protein, also know as Glutathionuria) and membrane-bound dipeptidase deficiency (DPEP1 protein, responsible for a wide range of dipeptides hydrolytic reactions), have been studied to a lesser degree. Two additional disorders can be linked to this pathway: an increased risk of ischemic stroke is linked to the 5-LOAP protein (PMID:15640973 and 14770184) and deafness (ABCC1 autosomical dominant disorder, found in one family, severe hearing loss as adult, the relationship between the phenotype and gene is provisional).
This pathway was inspired by Chapter 38 of the book of Blau (ISBN 3642403360 (978-3642403361)).
[LINE:id56ab3bd4] Curved connections are not supported. [ARROW:id6036b780] Invalid interaction type "ARROW" as an output from reaction. [ARROW:id339c24f9] Invalid interaction type "ARROW" as an output from reaction. [ARROW:id3d225777] Invalid interaction type "ARROW" as an output from reaction. [Label:f6994] Label cannot be part of reaction. Tranforming to Unknown [Label:b1780] Label cannot be part of reaction. Tranforming to Unknown [Label:c8316] Label cannot be part of reaction. Tranforming to Unknown [Label:edbd2] Label cannot be part of reaction. Tranforming to Unknown [Label:d032c] Label cannot be part of reaction. Tranforming to Unknown